# MCL-1-BIM complex
Organism: Mus musculus
Complex Portal accession: CPX-629
Also called: MCL1-BIM complex; BCL2L11-MCL-1 complex
Assembly: Heterodimer

An apoptotic regulatory complex where pro-apoptotic, BH3 domain-containing Bcl2l11 can inhibit anti-apoptotic Mcl1 and vice versa.

Properties: May form heterooctamers.

Gene Ontology: regulation of apoptotic process (GO:0042981); Bcl-2 family protein complex (GO:0097136)

Components:
1. Bcl2l11 (Bcl-2-like protein 11, UniProt O54918), 1 copy
2. Mcl1 (Induced myeloid leukemia cell differentiation protein Mcl-1 homolog, UniProt P97287), 1 copy

Evidence: physical interaction evidence used in manual assertion (ECO:0000353); intact:EBI-707743
References: PMID 15694340, PMID 18209102, PMID 20066663